WDR86-AS1: innate immunity interactions
Curated in InnateDB. Organism: Homo sapiens.

- WDR86-AS1 interacts with POLR2F (transcriptional regulation; WDR86-AS1 dna). chromatin immunoprecipitation assay, lymphocyte, Burkitt lymphoma cell line, PMID 23994473